Inhibition of leucocyte migration was included in early moderate exercise‐mediated improvement of inflammation
Early moderate exercise benefits myocardial infarction healing via improvement of inflammation and ventricular remodelling in rats. Zhaofu Liao, et al. J Cell Mol Med. 2019 Dec;23(12):8328-8342. PMC6850916, F7

Inhibition of leucocyte migration was included in early moderate exercise‐mediated improvement of inflammation. The integrated ingenuity pathway analysis between miRNAs and mRNAs predicted that leucocyte migration in the infarct zone would be decreased in the early moderate exercise myocardial infarct (MI) heart compared with the sedentary MI heart (P‐value = 2.67E‐04; z‐score = −2.912). The regulatory network shows that 36 molecules (30 down‐regulated genes, 5 up‐regulated genes and 1 up‐regulated miRNA) were included in the regulatory network for decreased leucocyte migration. The directive inhibition relationship, which included miR‐125b‐5p for VTCN1 and VDR and KLF2 for THBS1 and CCL2, was revealed to be related to the inhibition of leucocyte migration. The animals were trained on the early moderate exercise for two weeks beginning one day after MI. n = 3 per group

Possible Homo sapiens genes, matched automatically to the figure's text: MMP28, P2RY4, CXADR, HRH2, 100187907, TIRAP, MYLK, THBS1, FGF2, TNFSF15, SFTPC, VDR, PPIA, HLA-A, LILRB3, ALOX5, P2RX1, ACR, MYC
Possible Mus musculus genes, matched automatically to the figure's text: Mmp28, P2ry4, Cxadr, Hrh2, Tirap, Mylk, Thbs1, Fgf2, Tnfsf15, Sftpc, Vdr, Ppia, Alox5, P2rx1, Acr, Myc
